Organism: Mus musculus
Assembly: Heterotrimer

Components:
1. Inip (SOSS complex subunit C, UniProt Q3TXT3), 1 copy
2. Ints3 (Integrator complex subunit 3, UniProt Q7TPD0), 1 copy
3. Nabp1 (SOSS complex subunit B2, UniProt Q8BGW5), 1 copy

Evidence: biological system reconstruction evidence based on orthology evidence used in manual assertion (ECO:0005544)
References: PMID 24630995, PMID 19683501, PMID 19605351

Complex: SOSS2 complex
Complex Portal accession: CPX-615
Also called: INTS3-NABP1-C9orf80 complex; INTS3-NABP1-SSBIP1 complex; SOSSA-SOSSB2-SOSSC complex

A double-stranded DNA break repair complex that senses single-stranded DNA (ssDNA) and promotes repair of DNA double-strand breaks (DSBs). The binding affinity for ssDNA becomes more significant the longer the ssDNA fragment is. Influences diverse endpoints in the cellular DNA damage response including cell-cycle checkpoint activation (G2/M), homologous recombination-dependent repair of DSBs, ATM-dependent signaling pathways and maintenance of genomic stability. The SOSSA (Int3) subunit promotes nuclear localization of the complex.

Properties: SOSSB2 binds to the ssDNA through a surface that is distinct from the SOSSA binding interface.

Gene Ontology: nucleus (GO:0005634); double-strand break repair via homologous recombination (GO:0000724); single-stranded DNA binding (GO:0003697); mitotic G2/M transition checkpoint (GO:0044818); SOSS complex (GO:0070876)